Organisms with evidence: Homo sapiens
Source: MetaCyc

Reactions in order:
1. L-tyrosine + oxygen => dopaquinone + H2O (EC 1.14.18.1)
   enzyme: monophenol,L-dopa:oxygen oxidoreductase, gene not recorded (protein subunit 1 tyrosinase + subunit 2 tyrosinase); cofactors: Cu2+; inhibited by 2-mercaptobenzothiazole, tropolone
   enzyme: tyrosinase [Homo sapiens], encoded by TYR (P14679); cofactors: Cu2+
2. dopaquinone + L-cysteine => 5-S-cysteinyldopa (spontaneous)
3. 5-S-cysteinyldopa + dopaquinone => 5-S-cysteinyldopaquinone + L-dopa (spontaneous)
4. 5-S-cysteinyldopaquinone => 7-[(2S)-2-amino-2-carboxylatoethyl]-5-hydroxy-2H-1,4-benzothiazine-3-carboxylate + H2O + H+ (spontaneous)
5. 7-[(2S)-2-amino-2-carboxylatoethyl]-5-hydroxy-2H-1,4-benzothiazine-3-carboxylate + 8-[(2S)-2-amino-2-carboxylatoethyl]-5-hydroxy-2H-1,4-benzothiazine-3-carboxylate => pheomelanin
   no enzyme is linked to this step in the database
6. dopaquinone + L-cysteine => 2-S-cysteinyldopa (spontaneous)
   follows step 1
7. 2-S-cysteinyldopa + dopaquinone => 2-S-cysteinyldopaquinone + L-dopa (spontaneous)
8. 2-S-cysteinyldopaquinone => 8-[(2S)-2-amino-2-carboxylatoethyl]-5-hydroxy-2H-1,4-benzothiazine-3-carboxylate + H2O + H+ (spontaneous)

Genes (1): TYR

This is the pathway pheomelanin biosynthesis

Identifier: PWY-7917
Pathway class: Other Biosynthesis
Expected taxonomic range: Eukaryota
